EC 1.14.16.1: phenylalanine 4-monooxygenase (BRENDA) (part 7 of 12)

Specific activity (continued):
- 1.08 µmol/min/mg (mutant C237R); Homo sapiens [Thorolfsson 2003]
- 1.1 µmol/min/mg (wild-type, preincubation with L-phenylalanine); Homo sapiens [Thorolfsson 2003]
- 1.13 µmol/min/mg (mutant C237R, preincubation with L-phenylalanine); Homo sapiens [Thorolfsson 2003]
- 1.2 µmol/min/mg (mutant enzyme Y414C, using L-phenylalanine as substrate); Homo sapiens [Steventon 2009a]
- 1.283 µmol/min/mg (maltose-binding-protein phenylalanine hydroxylase fusion protein, tetrameric form); Homo sapiens [Martinez 1995]
- 1.32 µmol/min/mg (mutant enzyme R155H, using L-phenylalanine as substrate, in 100 mM Na-HEPES buffer, pH 7.0, at 25°C); Homo sapiens [Dobrowolski 2009b]
- 1.41 µmol/min/mg; Rattus norvegicus [Al-Janabi 1980]
- 1.46 µmol/min/mg; Rattus norvegicus [Nakata 1980]
- 1.46 µmol/min/mg (enzyme form II); Rattus norvegicus [Nakata 1980]
- 1.49 µmol/min/mg (mutant enzyme R261Q, using L-phenylalanine as substrate); Homo sapiens [Steventon 2009a]
- 1.6 µmol/min/mg (fetal liver enzyme); Homo sapiens [Yamashita 1985]
- 1.64 µmol/min/mg (mutant enzyme D143G, using L-phenylalanine as substrate, in 100 mM Na-HEPES buffer, pH 7.0, at 25°C); Homo sapiens [Dobrowolski 2009b]
- 1.7 µmol/min/mg (pH 7.0, 25°C, wild-type, dimer); Homo sapiens [Stokka 2003]
- 1.725 µmol/min/mg (mutant enzyme R68S, using L-phenylalanine as substrate); Homo sapiens [Steventon 2009a]
- 1.742 µmol/min/mg (recombinant wild-type enzyme, cofactor tetrahydrobiopterin); Homo sapiens [Leandro 2000]
- 1.76 µmol/min/mg (adult liver enzyme); Homo sapiens [Yamashita 1985]
- 1.77 µmol/min/mg (mutant enzyme L101Y, at 30°C, using L-tryptophan as substrate); Chromobacterium violaceum [Kino 2009]
- 1.773 µmol/min/mg (V388M mutant enzyme, expression in the absence of glycerol in the growth medium, cofactor 6-methyltetrahydropterin); Homo sapiens [Leandro 2001]
- 1.8 µmol/min/mg (enzyme form I); Rattus norvegicus [Nakata 1980]
- 1.9 µmol/min/mg (wild type enzyme, using L-phenylalanine as substrate); Homo sapiens [Steventon 2009a]
- 1.98 µmol/min/mg (substrate L-phenylalanine, mutant N223D); Homo sapiens [Stokka 2004]
- 10.16 µmol/min/mg (mutant enzyme L101Y, at 30°C, using L-phenylalanine as substrate); Chromobacterium violaceum [Kino 2009]
- 10.2 µmol/min/mg (in 100 mM Na-HEPES, pH 7.0 at 37°C); Legionella pneumophila [Flydal 2012]
- 1150 µmol/min/mg (mutant Y325F, 25°C, pH 7.0); Homo sapiens [Miranda 2005]
- 12.5-13 µmol/min/mg; Rattus norvegicus [Shiman 1987]
- 12.9 µmol/min/mg; Chromobacterium violaceum [Pember 1987]
- 1230 µmol/min/mg (wild-type, 25°C, pH 7.0); Homo sapiens [Miranda 2005]
- 13.2 µmol/min/mg; Chromobacterium violaceum [Fujisawa 1987, Nakata 1979]
- 1310 µmol/min/mg (mutant Y325L, 25°C, pH 7.0); Homo sapiens [Miranda 2005]
- 14 µmol/min/mg (truncated enzyme containing C-terminal 334 amino acids); Homo sapiens [Daubner 1997]
- 1500 µmol/min/mg (mutant Y325L, preincubation with L-phenylalanine, 25°C, pH 7.0); Homo sapiens [Miranda 2005]
- 2.1 µmol/min/mg (micromol L-Tyr/min/mg, wild-type, pH 7.0, 25°C, without L-Phe preincubated enzyme); Caenorhabditis elegans [Flydal 2010]
- 2.14 µmol/min/mg (mutant R68V); Homo sapiens [Thorolfsson 2003]
- 2.2 µmol/min/mg (mutant R68A, preincubation with L-phenylalanine); Homo sapiens [Thorolfsson 2003]
- 2.22 µmol/min/mg (mutant C237A, preincubation with L-phenylalanine); Homo sapiens [Thorolfsson 2003]
- 2.22 µmol/min/mg (pH 7.0, 25°C, C-terminal deletion mutant); Homo sapiens [Stokka 2003]
- 2.25 µmol/min/mg (mutant enzyme I65T, using L-phenylalanine as substrate); Homo sapiens [Steventon 2009a]
- 2.34 µmol/min/mg (substrate tetrahydrobiopterin, mutant N223D); Homo sapiens [Stokka 2004]
- 2.49 µmol/min/mg (recombinant wild-type enzyme, cofactor 6-methyltetrahydropterin); Homo sapiens [Leandro 2000]
- 2.6 µmol/min/mg (micromol L-Tyr/min/mg, wild-type, pH 7.0, 25°C, with L-Phe preincubated enzyme); Caenorhabditis elegans [Flydal 2010]
- 2.6 µmol/min/mg (recombinant enzyme); Homo sapiens [Kowlessur 1996]
- 2.76 µmol/min/mg (mutant enzyme L348V, using L-phenylalanine as substrate, in 100 mM Na-HEPES buffer, pH 7.0, at 25°C); Homo sapiens [Dobrowolski 2009b]
- 2.84 µmol/min/mg (substrate tetrahydrobiopterin, mutant T427P); Homo sapiens [Stokka 2004]
- 2.91 µmol/min/mg (V388M mutant enzyme, expression in the presence of glycerol in the growth medium, cofactor 6-methyltetrahydropterin); Homo sapiens [Leandro 2001]
- 2.94 µmol/min/mg (mutant R68A); Homo sapiens [Thorolfsson 2003]
- 2.97 µmol/min/mg (mutant C237A); Homo sapiens [Thorolfsson 2003]
- 2.98 µmol/min/mg (wild type enzyme, using L-phenylalanine as substrate, in 100 mM Na-HEPES buffer, pH 7.0, at 25°C); Homo sapiens [Dobrowolski 2009b]
- 290 µmol/min/mg (mutant Y325A, 25°C, pH 7.0); Homo sapiens [Miranda 2005]
- 3.17 µmol/min/mg (substrate L-phenylalanine, mutant T427P); Homo sapiens [Stokka 2004]
- 3.25 µmol/min/mg (wild-type); Homo sapiens [Thorolfsson 2003]
- 3.32 µmol/min/mg (mutant enzyme P416Q, using L-phenylalanine as substrate, in 100 mM Na-HEPES buffer, pH 7.0, at 25°C); Homo sapiens [Dobrowolski 2009b]
- 3.37 µmol/min/mg (wild type enzyme, at 30°C, using L-phenylalanine as substrate); Chromobacterium violaceum [Kino 2009]
- 3.48 µmol/min/mg (substrate L-phenylalanine, wild-type); Homo sapiens [Stokka 2004]
- 3.62 µmol/min/mg (mutant enzyme L101Y/W180F, at 30°C, using L-tryptophan as substrate); Chromobacterium violaceum [Kino 2009]
- 3.67 µmol/min/mg (substrate L-phenylalanine, mutant N426D); Homo sapiens [Stokka 2004]
- 3.74 µmol/min/mg (substrate L-phenylalanine, mutant N32D); Homo sapiens [Stokka 2004]
- 3.81 µmol/min/mg (mutant C237D); Homo sapiens [Thorolfsson 2003]
- 3.9 µmol/min/mg; Pseudomonas sp. [Letendre 1975]
- 300 µmol/min/mg (mutant Y325A, preincubation with L-phenylalanine, 25°C, pH 7.0); Homo sapiens [Miranda 2005]
- 3630 µmol/min/mg (mutant Y325F, preincubation with L-phenylalanine, 25°C, pH 7.0); Homo sapiens [Miranda 2005]
- 3640 µmol/min/mg (wild-type, preincubation with L-phenylalanine, 25°C, pH 7.0); Homo sapiens [Miranda 2005]
- 4.19 µmol/min/mg (mutant C237D, preincubation with L-phenylalanine); Homo sapiens [Thorolfsson 2003]
- 4.37 µmol/min/mg (substrate L-phenylalanine, mutant G33A); Homo sapiens [Stokka 2004]
- 4.39 µmol/min/mg (substrate tetrahydrobiopterin, mutant N426D); Homo sapiens [Stokka 2004]
- 4.73 µmol/min/mg (substrate tetrahydrobiopterin, mutant G33A); Homo sapiens [Stokka 2004]
- 4.73 µmol/min/mg (substrate tetrahydrobiopterin, mutant N32D); Homo sapiens [Stokka 2004]
- 4.9 µmol/min/mg (micromol L-Tyr/min/mg, mutant Q215K/N216Y, pH 7.0, 25°C, with L-Phe preincubated enzyme); Caenorhabditis elegans [Flydal 2010]
- 4.9 µmol/min/mg (recombinant wild-type enzyme); Rattus norvegicus [Kowlessur 1995]
- 4.95 µmol/min/mg (pH 7.0, 25°C, wild-type, tetramer); Homo sapiens [Stokka 2003]
- 5 µmol/min/mg (phosphorylated recombinant wild-type enzyme, S16N and S16D mutant enzyme); Rattus norvegicus [Kowlessur 1995]
- 5.1 µmol/min/mg (S16A and S16K mutant enzymes); Rattus norvegicus [Kowlessur 1995]
- 5.16 µmol/min/mg (substrate L-phenylalanine, mutant G33V); Homo sapiens [Stokka 2004]
- 5.2 µmol/min/mg (S16E and S16Q mutant enzyme); Rattus norvegicus [Kowlessur 1995]
- 5.32 µmol/min/mg (substrate tetrahydrobiopterin, wild-type); Homo sapiens [Stokka 2004]
- 6.19 µmol/min/mg (substrate L-phenylalanine, mutant K113P); Homo sapiens [Stokka 2004]
- 6.41 µmol/min/mg (substrate tetrahydrobiopterin, mutant G33V); Homo sapiens [Stokka 2004]
- 6.48 µmol/min/mg (pH 7.0, 25°C, N-terminal deletion mutant); Homo sapiens [Stokka 2003]
- 6.5 µmol/min/mg (micromol L-Tyr/min/mg, mutant Q215K/N216Y, pH 7.0, 25°C, with L-Phe preincubated enzyme); Caenorhabditis elegans [Flydal 2010]
- 6.8 µmol/min/mg (recombinant enzyme); Rattus norvegicus [Kappock 1995]
- 8.32 µmol/min/mg (pH 7.0, 25°C, N-terminal plus C-terminal deletion mutant); Homo sapiens [Stokka 2003]
- 8.56 µmol/min/mg (substrate tetrahydrobiopterin, mutant K113P); Homo sapiens [Stokka 2004]

Function:
- malfunction (a pah null mutant and an episomal complemented overexpressing derivative (pah-/+PAH) are generated. Wild-type but not null mutants parasites show reactivity with an antibody to melanin when grown with l-3,4-dihydroxyphenylalanine. Wild-type is auxotrophic for Phe, Trp and Tyr, suggesting that PAH activity is insufficient to meet normal Tyr requirements. PAH null mutants show an increased sensitivity to Tyr deprivation, while the pah-/+PAH overexpressor shows increased survival and can be adapted to grow well without added Tyr. PAH null mutant shows no alterations in tetrahydrobiopterin-dependent differentiation); Leishmania major [Lye 2011]
- malfunction (dysfunctional phenylalanine hydroxylase leads to phenylketonuria); Legionella pneumophila, Homo sapiens [Flydal 2013]
- malfunction (missense mutations of the enzyme are associated with the monogenic disease phenylketonuria); Homo sapiens [Shi 2012]
- malfunction (phenylalanine hydroxylase dysfunction causes phenylketonuria); Homo sapiens, Rattus norvegicus [Jaffe 2013]
- malfunction (phenylketonuria is an autosomal recessive metabolic disorder caused by a deficiency of phenylalanine hydroxylase); Homo sapiens [Lee 2008]
- malfunction (phenylketonuria results from defects in phenylalanine hydroxylase); Homo sapiens [Dobrowolski 2009b]
- physiological function (key enzyme in the sulfoxidation of S-carboxymethyl-L-cysteine S-oxide and its thioester metabolites S-methyl-L-cysteine, N-acetyl-S-carboxymethyl-L-cysteine, and N-acetyl-S-methyl-L-cysteine); Rattus norvegicus, Homo sapiens [Steventon 2009a]
- physiological function (the enzyme has a major functional role in the synthesis of pyomelanin and promotes growth in media lacking tyrosine); Legionella pneumophila [Flydal 2012]

Expression:
- L-phenylalanine does not change mRNA level of L-phenylalanine hydroxylase; Gallus gallus [Lartey 2009]

Localisation:
- cytoplasm; Rattus norvegicus [Shiman 1987]
- cytosol; Rattus norvegicus, Homo sapiens [Kaufman 1987b, Goreish 2004, Boonyapiwat 2005, Boonyapiwat 2008, Steventon 2009a, Patel 2008]

Source tissue:
- determination of dietary requirement for L-phenylalanine, indol acetic acid-phenylalanien or excess L-Phe cause slower growth rates, overview; Gallus gallus [Lartey 2008]
- optimal growth temperature is 9°C; Colwellia psychrerythraea 34H [Leiros 2007]
- adult-derived human liver progenitor cell; Homo sapiens [Baruteau 2014]
- epidermis (melanocyte); Homo sapiens [Schallreuter 2004]
- gravid adult; Caenorhabditis elegans [Calvo 2008]
- Hep-G2 cell; Homo sapiens [Boonyapiwat 2005, Steventon 2009a]
- hepatocyte; Homo sapiens [Boonyapiwat 2005]
- hepatocyte (enzyme isolated from human female hepatic cytosolic fractions); Homo sapiens [Antypa 2010]
- hypodermis (enzyme expression); Caenorhabditis elegans [Calvo 2008]
- larva; Caenorhabditis elegans [Calvo 2008]
- liver; Homo sapiens, Rattus norvegicus, Bos taurus, Gallus gallus, Mus musculus [Kaufman 1987a, Koizumi 1984, Kaufman 1987b, Shiman 1987, Abita 1987, Doskeland 1987, Nakata 1980, Al-Janabi 1980, Yamashita 1985, Martinez 1991, Martinez 1992, Abita 1984, Woo 1974, Eavri 2007, Lartey 2008, Boonyapiwat 2008, Lee 2008, Steventon 2009a, Patel 2008, Gunasekera 2009, Lartey 2009, Carluccio 2013, Shi 2012, Roberts 2014, Zhang 2015]
- liver; further papers [Zhang 2016, Baruteau 2014]
- mesenchymal progenitor cell; Homo sapiens [Baruteau 2014]

Post-translational modification:
- enzyme is phosphorylated in vitro by the catalytic subunit of cAMP-dependent protein kinase; Bos taurus [Doskeland 1987]
- hepatic enzyme consists of a mixture of phosphorylated and nonphosphorylated forms; Rattus norvegicus [Kaufman 1987a]
- self-hydroxylation mechanism at Phe325, dependent on iron at the active site; Homo sapiens [Kinzie 2003]
- side-chain modification; Rattus norvegicus, Homo sapiens [Shiman 1987, Abita 1987]
- side-chain modification (activity of liver enzyme might be regulated by phosphorylation-dephosphorylation); Homo sapiens [Kaufman 1987a]
- side-chain modification (enzyme contains 0.3 mol of phosphate per mol of enzyme subunit); Rattus norvegicus [Abita 1987]
- side-chain modification (enzyme form I contains 0.3 mol phosphate per mol subunit, enzyme form II contains 0.4 mol); Rattus norvegicus [Nakata 1980]
- side-chain modification (incorporation of 0.6 mol phosphate per enzyme subunit, recombinant enzyme); Homo sapiens [Kowlessur 1996]
- side-chain modification (liver enzyme in untreated animals is a mixture of phosphorylated and nonphosphorylated forms, enzyme may be phosphorylated in vivo by cAMP-dependent protein kinase); Rattus norvegicus [Kaufman 1987a]
- side-chain modification (phosphorylated enzyme shows a 3.3fold increase in Vmax); Rattus norvegicus [Kowlessur 1995]
- side-chain modification (recombinant enzyme incorporates 0.97 phosphate per subunit); Rattus norvegicus [Kappock 1995]
- side-chain modification (recombinant enzyme incorporates 1 mol phosphate per mol of enzyme subunit when phosphorylated in vitro by cyclic AMP-dependent protein kinase, Ser-16 seems to be the phosphorylation site); Homo sapiens [Doeskeland 1996]

Variants:
- N-terminal deletion of amino acid residues 1-102, reduction of Hill coefficient, square-wave pattern of surface plasmon resonance response. N-terminal deletion of amino acid residues 1-102 plus C-terminal deletion of amino acid residues 428-452, reduction of Hill coefficient, square-wave pattern of surface plasmon resonance response. C-terminal deletion of amino acid residues 428-452, surface plasmon resonance signal similar to wild-type; Homo sapiens [Stokka 2003]
- N-terminal deletion of amino acid residues 1-116, kinetics, thermal stability, oligomerization profile similar to wild-type. N-terminal deletion of amino acid residues 1-116 plus mutation Y325F, 3fold reduction in kcat-value; Homo sapiens [Kinzie 2003]
- arginine mutations are important for the evolutionary structure and function of the phenylalanine hydroxylase gene, phenylketonuria patients from the Cukurova region in Turkey show in 50% of investigated alleles the IvsVS10-11g splicing mutation, overview; Homo sapiens [Lueleyap 2006]
- calculation and computational modeling of the probability that a mutation or an amino acid change in certain positions lead to phenylketonuria to improve clinical monitoring, diagnosis, prognosis and treatment, overview; Homo sapiens [Yan 2008]
- construction and catalytic properties of deletion mutant DELTA117PheH, consisting of the catalytic core of the enzyme, the isotopic effects of substrates [4-2H]-, [3,5-2H2]-, and 2H5-phenylalanine are unaltered compared to the wild-type enzyme, overview; Rattus norvegicus [Pavon 2006]
- determination of mutations in gene pah in patients with phenylketonuria in different Israelian populations, genotyping, genotype-phenotype correlation, overview; Homo sapiens [Bercovich 2008a]
- determination of mutations in gene pah in patients with phenylketonuria, screening and genotyping, genotype-phenotype correlation in the different ethnic groups of Israel, responsiveness of mutants to tetrahydrobiopterin treatment, overview; Homo sapiens [Bercovich 2008b]
- enzyme mutation can lead to tetrahydrobiopterin-responsive phenylalanine hydroxylase deficiency. BH4 responsiveness in hyperphenylalaninaemia depends on the patient's genotype and residual PAH activity, of patients with moderate and classic forms of phenylketonuria, only a few are classified as responders and the clinical significance of the effect size may be small, molecular mechanism, phenotypes and clinical treatment, overview; Homo sapiens [Gramer 2007]
- gene knockdown by doublestranded RNA, significant reduction of melanization, enzyme is required for fully functional melanotic encapsulation response; Aedes aegypti, Armigeres subalbatus [Infanger 2004]
- gene pah-1 knockout mutant worms do not show an altered phenotype, but in combination with a second mutation of cuticle synthesis, the mutant worms lack a yellow pigment in the cuticle, and show stimulatory effect on superoxide dismutase, and severe cuticle defects, overview; Caenorhabditis elegans [Calvo 2008]
- hyperphenylalaninemia is a group of autosomal recessive disorders caused by a wide range of PAH gene variants, identification of 5 human variants in a Southern Italian population, genotyping, overview; Homo sapiens [Daniele 2008]
- identification of 57 mutations in a wide range genotyping, the mutants show substantial residual PAH activity, average 47%, presumed to be associated with BH4-responsiveness, genotyping, genotype-phenotype correlation, overview; Homo sapiens [Zurflueh 2008]
- identification of mutations involved in hyperphenylalaninemia and/or in phenylketonuria, genotyping of a Southern Italian population, overview; Homo sapiens [Daniele 2007]
- identification of mutations, that alter the interaction of subunits, which could be a source of phenotypic variation in genetic diseases involving multimeric proteins, e.g. in hypephenylalaninemia, overview; Homo sapiens [Leandro 2006]
- identification of naturally occuring missense mutations of the PHA gene involved in phenylketonuria, an autosomal recessive metabolic disease caused by PHA deficiency, the mutants show residual or no catalytic activity; Homo sapiens [Kim 2006]
- mutant p.R68S, reduced apparent and equilibrium binding affinity for tetrahydrobiopterin, increased affinity and non-cooperative response for L-phenylalanine, strong substrate inhibition; Homo sapiens [Pey 2005]
- mutations in the pah gene can lead to phenylketonuria, patients respond to treatment with tetrahydrobiopterin, the extent depends on the type of disorder, phenotypes, overview; Homo sapiens [Wang 2007]
- phenylketonuria results from a mutation in the liver enzyme phenylalanine hydroxylase, the disease is correlated with high and persistent levels of Phe in the plasma plasma of PKU patients causing permanent neurological damage. Construction of PAH-based fusion proteins with delivery moieties based on the HIV-transactivator of transcription peptide, and fragments of human hepatocyte growth factor, i.e. N-terminal and first, second, and third kringle domains, respectively, of HGF, aiming to specifically target PAH to the liver, which retain PAH activity after being internalized into liver cells, effects of the transgenic construct in HuH7, HepG2, and Colo205 cells; Homo sapiens [Eavri 2007]
- phenylketonuria, PKU, results from mutations in the pah gene and is characterized by elevated phenylalanine levels in the plasma, the specific category of PKU since classical PKU requires a stringent diet while milder categories may not require diet and a very important BH4-responsive category may be treated with the PAH cofactor 6R-tetrahydrobiopterin, there is a close genotype-phenotype correlation in PKU, so genotyping is very important for diagnosis and therapy, overview; Homo sapiens [Dobrowolski 2007]
- A104D (naturally occuring mutation in the regulatory domain, that affects enzyme activity and is involved in the disorder hyperphenylalaninemia); Homo sapiens [Wang 2007]
- A104D (the mutant with wild type activity exhibits less than 50% of wild type protein level and leads to mild phenyletonuria); Homo sapiens [Shi 2012]
- A202T (the mutation is associated with phenylketonuria); Homo sapiens [Lee 2008]
- A259T (the mutant with wild type activity exhibits less than 50% of wild type protein level); Homo sapiens [Shi 2012]
- A259T (the mutation is associated with phenylketonuria); Homo sapiens [Lee 2008]
- A259V (the mutant with wild type activity exhibits less than 50% of wild type protein level and leads to classic phenyletonuria); Homo sapiens [Shi 2012]
- A300S (naturally occuring mutation involved in hyperphenylalaninemia and/or in phenylketonuria, overview); Homo sapiens [Daniele 2007]
- A300S (the mutant shows 31% activity compared to the wild type enzyme); Homo sapiens [Shen 2016]
- A300S (the mutation is associated with phenylketonuria); Homo sapiens [Yu 2014, Reblova 2015]
- A309V (the mutant shows 70% of wild type activity); Homo sapiens [Shi 2012]

References:
[Kaufman 1987a] Kaufman, S. Aromatic amino acid hydroxylases (1987), The Enzymes, 3rd Ed. (Boyer, P. D. , ed. ), 18, 217-282.
[Koizumi 1984] Koizumi, S.; Matsushima, Y.; Nagatsu, T.; Linuma, H.; Takeuchi, T.; Umezawa, H. 3,4-Dihydroxystyrene, a novel microbial inhibitor for phenylalanine hydroxylase and other pteridine-dependent monooxygenases (1984), Biochim. Biophys. Acta, 789, 111-118.
[Kaufman 1987b] Kaufman, S. Phenylalanine 4-monooxygenase from rat liver (1987), Methods Enzymol., 142, 3-17.
[Shiman 1987] Shiman, R. Purification and assay of rat liver phenylalanine 4-monooxygenase (1987), Methods Enzymol., 142, 17-27.
[Abita 1987] Abita, J.P.; Blandin-Savoja, F.; Rey, F. Phenylalanine 4-monooxygenase from human liver (1987), Methods Enzymol., 142, 27-35.
[Doskeland 1987] Doskeland, A.P.; Doskeland, S.O.; Flatmark, T. Phenylalanine 4-monooxygenase from bovine liver (1987), Methods Enzymol., 142, 35-44.
[Fujisawa 1987] Fujisawa, H.; Nakata, H. Phenylalanine 4-monooxygenase from Chromobacterium violaceum (1987), Methods Enzymol., 142, 44-49.
[Pember 1987] Pember, S.O.; Villafranca, J.J.; Benkovic, S.J. Chromobacterium violaceum phenylalanine 4-monooxygenase (1987), Methods Enzymol., 142, 50-56.
[Nakata 1980] Nakata, H.; Fujisawa, H. Purification and characterization of phenylalanine 4-monooxygenase from rat liver (1980), Biochim. Biophys. Acta, 614, 313-327.
[Al-Janabi 1980] Al-Janabi, J.M. Purification of rat liver phenylalanine hydroxylase by affinity chromatography (1980), Arch. Biochem. Biophys., 200, 603-608.
[Yamashita 1985] Yamashita, M.; Minato, S.; Arai, M.; Kishida, Y.; Nagatsu, T.; Umezawa, H. Purification of phenylalanine hydroxylase from human adult and foetal livers with a monoclonal antibody (1985), Biochem. Biophys. Res. Commun., 133, 202-207.
[Martinez 1991] Martinez, A.; Andersson, K.K.; Haavik, J.; Flatmark, T. EPR and 1H-NMR spectroscopic studies on the paramagnetic iron at the active site of phenylalanine hydroxylase and its interaction with substrates and inhibitors (1991), Eur. J. Biochem., 198, 675-682.
[Martinez 1992] Martinez, A.; Olafsdottir, S.; Haavik, J.; Flatmark, T. Inactivation of purified phenylalanine hydroxylase by dithiothreitol (1992), Biochem. Biophys. Res. Commun., 182, 92-98.
[Abita 1984] Abita, J.P.; Parniak, M.; Kaufman, S. The activation of rat liver phenylalanine hydroxylase by limited proteolysis, lysolecithin, and tocopherol phosphate. Changes in conformation and catalytic properties (1984), J. Biol. Chem., 259, 14560-14566.
[Nakata 1979] Nakata, H.; Yamauchi, T.; Fujisawa, H. Phenylalanine hydroxylase from Chromobacterium violaceum. Purification and characterization (1979), J. Biol. Chem., 254, 1829-1833.
[Letendre 1975] Letendre, C.H.; Dickens, G.; Guroff, G. Phenylalanine hydroxylase from Pseudomonas sp. (ATCC 11299a). Purification, molecular weight, and influence of tyrosine metabolites on activation and hydroxylation (1975), J. Biol. Chem., 250, 6672-6678.
[Woo 1974] Woo, S.L.C.; Gillam, S.S.; Woolf, L.I. The isolation and properties of phenylalanine hydroxylase from human liver (1974), Biochem. J., 139, 741-749.
[Kowlessur 1995] Kowlessur, D.; Yang, X.J.; Kaufman, S. Further studies of the role of Ser-16 in the regulation of the activity of phenylalanine hydroxylase (1995), Proc. Natl. Acad. Sci. USA, 92, 4743-4747.
[Martinez 1995] Martinez, A.; Knappskog, P.M.; Olafsdottir, S.; Doskeland, A.P.; Eiken, H.G.; Svebak, R.M.; Bozzini, M.; Apold, J.; Flatmark, T. Expression of recombinant human phenylalanine hydroxylase as fusion protein in Escherichia coli circumvents proteolytic degradation by host cell proteases. Isolation and characterization of the wild-type enzyme (1995), Biochem. J., 306, 589-597.
[Kappock 1995] Kappock, T.J.; Harkins, P.C.; Friedenberg, S.; Caradonna, J.P. Spectroscopic and kinetic properties of unphosphorylated rat hepatic phenylalanine hydroxylase expressed in Escherichia coli. Comparison of resting and activated states (1995), J. Biol. Chem., 270, 30532-30544.
[Doeskeland 1996] Doeskeland, A.P.; Martinez, A.; Knappskog, P.M.; Flatmark, T. Phosphorylation of recombinant human phenylalanine hydroxylase: effect on catalytic activity, substrate activation and protection against non-specific cleavage of the fusion protein by restriction protease (1996), Biochem. J., 313, 409-414.
[Kowlessur 1996] Kowlessur, D.; Citron, B.A.; Kaufman, S. Recombinant human phenylalanine hydroxylase: novel regulatory and structural properties (1996), Arch. Biochem. Biophys., 333, 85-95.
[Daubner 1997] Daubner, S.C.; Hillas, P.J.; Fitzpatrick, P.F. Expression and characterization of the catalytic domain of human phenylalanine hydroxylase (1997), Arch. Biochem. Biophys., 348, 295-302.
[Leandro 2000] Leandro, P.; Rivera, I.; Lechner, M.C.; de Almeida, I.T.; Konecki, D. The V388M mutation results in a kinetic variant form of phenylalanine hydroxylase (2000), Mol. Genet. Metab., 69, 204-212.
[Leandro 2001] Leandro, P.; Lechner, M.C.; Tavares de Almeida, I.; Konecki, D. Glycerol increases the yield and activity of human phenylalanine hydroxylase mutant enzymes produced in a prokaryotic expression system (2001), Mol. Genet. Metab., 73, 173-178.
[Schallreuter 2004] Schallreuter, K.U.; Wazir, U.; Kothari, S.; Gibbons, N.C.; Moore, J.; Wood, J.M. Human phenylalanine hydroxylase is activated by H2O2: a novel mechanism for increasing the L-tyrosine supply for melanogenesis in melanocytes (2004), Biochem. Biophys. Res. Commun., 322, 88-92.
[Stokka 2003] Stokka, A.J.; Flatmark, T. Substrate-induced conformational transition in human phenylalanine hydroxylase as studied by surface plasmon resonance analyses: the effect of terminal deletions, substrate analogues and phosphorylation (2003), Biochem. J., 369, 509-518.
[Thorolfsson 2003] Thorolfsson, M.; Teigen, K.; Martinez, A. Activation of phenylalanine hydroxylase: effect of substitutions at Arg68 and Cys237 (2003), Biochemistry, 42, 3419-3428.
[Goreish 2004] Goreish, A.H.; Bednar, S.; Jones, H.; Mitchell, S.C.; Steventon, G.B. Phenylalanine 4-monooxygenase and the S-oxidation of S-carboxymethyl-L-cysteine (2004), Drug Metabol. Drug Interact., 20, 159-174.
[Infanger 2004] Infanger, L.C.; Rocheleau, T.A.; Bartholomay, L.C.; Johnson, J.K.; Fuchs, J.; Higgs, S.; Chen, C.C.; Christensen, B.M. The role of phenylalanine hydroxylase in melanotic encapsulation of filarial worms in two species of mosquitoes (2004), Insect Biochem. Mol. Biol., 34, 1329-1338.
[Kinzie 2003] Kinzie, S.D.; Thevis, M.; Ngo, K.; Whitelegge, J.; Loo, J.A.; Abu-Omar, M.M. Posttranslational hydroxylation of human phenylalanine hydroxylase is a novel example of enzyme self-repair within the second coordination sphere of catalytic iron (2003), J. Am. Chem. Soc., 125, 4710-4711.
[Stokka 2004] Stokka, A.J.; Carvalho, R.N.; Barroso, J.F.; Flatmark, T. Probing the role of crystallographically defined/predicted hinge-bending regions in the substrate-induced global conformational transition and catalytic activation of human phenylalanine hydroxylase by single-site mutagenesis (2004), J. Biol. Chem., 279, 26571-26580.
[Miranda 2005] Miranda, F.F.; Kolberg, M.; Andersson, K.K.; Geraldes, C.F.; Martinez, A. The active site residue tyrosine 325 influences iron binding and coupling efficiency in human phenylalanine hydroxylase (2005), J. Inorg. Biochem., 99, 1320-1328.
[Pey 2005] Pey, A.L.; Martinez, A. The activity of wild-type and mutant phenylalanine hydroxylase and its regulation by phenylalanine and tetrahydrobiopterin at physiological and pathological concentrations: An isothermal titration calorimetry study (2005), Mol. Genet. Metab., 86, S43-53.
[Pavon 2006] Pavon, J.A.; Fitzpatrick, P.F. Insights into the catalytic mechanisms of phenylalanine and tryptophan hydroxylase from kinetic isotope effects on aromatic hydroxylation (2006), Biochemistry, 45, 11030-11037.
[Leandro 2006] Leandro, J.; Nascimento, C.; Tavares de Almeida, I.; Leandro, P. Co-expression of different subunits of human phenylalanine hydroxylase: Evidence of negative interallelic complementation (2006), Biochim. Biophys. Acta, 1762, 544-550.
[Kim 2006] Kim, S.W.; Jung, J.; Oh, H.J.; Kim, J.; Lee, K.S.; Lee, D.H.; Park, C.; Kimm, K.; Koo, S.K.; Jung, S.C. Structural and functional analyses of mutations of the human phenylalanine hydroxylase gene (2006), Clin. Chim. Acta, 365, 279-287.
[Boonyapiwat 2005] Boonyapiwat, B.; Panagopoulos, P.; Jones, H.; Mitchell, S.C.; Forbes, B.; Steventon, G.B. Phenylalanine 4-monooxygenase and the S-oxidation of S-carboxymethyl-L-cysteine in HepG2 cells (2005), Drug Metabol. Drug Interact., 21, 1-18.
[Lueleyap 2006] Lueleyap, H.U.; Alptekin, D.; Pazarba?i, A.; Kasap, M.; Kasap, H.; Demirhindi, H.; Mungan, N.; Ozer, G.; Froster, U.G. The importance of arginine mutation for the evolutionary structure and function of phenylalanine hydroxylase gene (2006), Mutat. Res., 601, 39-45.
[Daniele 2007] Daniele, A.; Cardillo, G.; Pennino, C.; Carbone, M.T.; Scognamiglio, D.; Correra, A.; Pignero, A.; Castaldo, G.; Salvatore, F. Molecular epidemiology of phenylalanine hydroxylase deficiency in Southern Italy: a 96% detection rate with ten novel mutations (2007), Ann. Hum. Genet., 71, 185-193.
[Bercovich 2008a] Bercovich, D.; Elimelech, A.; Yardeni, T.; Korem, S.; Zlotogora, J.; Gal, N.; Goldstein, N.; Vilensky, B.; Segev, R.; Avraham, S.; Loewenthal, R.; Schwartz, G.; Anikster, Y. A mutation analysis of the phenylalanine hydroxylase (PAH) gene in the Israeli population (2008), Ann. Hum. Genet., 72, 305-309.
[Daniele 2008] Daniele, A.; Cardillo, G.; Pennino, C.; Carbone, M.T.; Scognamiglio, D.; Esposito, L.; Correra, A.; Castaldo, G.; Zagari, A.; Salvatore, F. Five human phenylalanine hydroxylase proteins identified in mild hyperphenylalaninemia patients are disease-causing variants (2008), Biochim. Biophys. Acta, 1782, 378-384.
[Calvo 2008] Calvo, A.C.; Pey, A.L.; Ying, M.; Loer, C.M.; Martinez, A. Anabolic function of phenylalanine hydroxylase in Caenorhabditis elegans (2008), FASEB J., 22, 3046-3058.
[Wang 2007] Wang, L.; Surendran, S.; Michals-Matalon, K.; Bhatia, G.; Tanskley, S.; Koch, R.; Grady, J.; Tyring, S.K.; Stevens, R.C.; Guttler, F.; Matalon, R. Mutations in the regulatory domain of phenylalanine hydroxylase and response to tetrahydrobiopterin (2007), Genet. Test., 11, 174-178.
[Zurflueh 2008] Zurflueh, M.R.; Zschocke, J.; Lindner, M.; Feillet, F.; Chery, C.; Burlina, A.; Stevens, R.C.; Thoeny, B.; Blau, N. Molecular genetics of tetrahydrobiopterin-responsive phenylalanine hydroxylase deficiency (2008), Hum. Mutat., 29, 167-175.
[Leiros 2007] Leiros, H.K.; Pey, A.L.; Innselset, M.; Moe, E.; Leiros, I.; Steen, I.H.; Martinez, A. Structure of phenylalanine hydroxylase from Colwellia psychrerythraea 34H, a monomeric cold active enzyme with local flexibility around the active site and high overall stability (2007), J. Biol. Chem., 282, 21973-21986.
[Eavri 2007] Eavri, R.; Lorberboum-Galski, H. A novel approach for enzyme replacement therapy. The use of phenylalanine hydroxylase-based fusion proteins for the treatment of phenylketonuria (2007), J. Biol. Chem., 282, 23402-23409.
[Yan 2008] Yan, S.; Wu, G. Connecting mutant phenylalanine hydroxylase with phenylketonuria (2008), J. Clin. Monit. Comput., 22, 333-342.
[Bercovich 2008b] Bercovich, D.; Elimelech, A.; Zlotogora, J.; Korem, S.; Yardeni, T.; Gal, N.; Goldstein, N.; Vilensky, B.; Segev, R.; Avraham, S.; Loewenthal, R.; Schwartz, G.; Anikster, Y. Genotype-phenotype correlations analysis of mutations in the phenylalanine hydroxylase (PAH) gene (2008), J. Hum. Genet., 53, 407-418.
[Gramer 2007] Gramer, G.; Burgard, P.; Garbade, S.F.; Lindner, M. Effects and clinical significance of tetrahydrobiopterin supplementation in phenylalanine hydroxylase-deficient hyperphenylalaninaemia (2007), J. Inherit. Metab. Dis., 30, 556-562.
[Dobrowolski 2007] Dobrowolski, S.F.; Ellingson, C.; Coyne, T.; Grey, J.; Martin, R.; Naylor, E.W.; Koch, R.; Levy, H.L. Mutations in the phenylalanine hydroxylase gene identified in 95 patients with phenylketonuria using novel systems of mutation scanning and specific genotyping based upon thermal melt profiles (2007), Mol. Genet. Metab., 91, 218-227.
[Lartey 2008] Lartey, F.M.; Austic, R.E. Phenylalanine requirement, imbalance, and dietary excess in one-week-old chicks: growth and phenylalanine hydroxylase activity (2008), Poult. Sci., 87, 291-297.
[Boonyapiwat 2008] Boonyapiwat, B.; Forbes, B.; Mitchell, S.; Steventon, G.B. Phenylalanine 4-monooxygenase and the S-oxidation of S-carboxymethyl-L-cysteine by human cytosolic fractions (2008), Drug Metabol. Drug Interact., 23, 261-282.
[Lee 2008] Lee, Y.W.; Lee, D.H.; Kim, N.D.; Lee, S.T.; Ahn, J.Y.; Choi, T.Y.; Lee, Y.K.; Kim, S.H.; Kim, J.W.; Ki, C.S. Mutation analysis of PAH gene and characterization of a recurrent deletion mutation in Korean patients with phenylketonuria (2008), Exp. Mol. Med., 40, 533-540.
[Steventon 2009a] Steventon, G.B.; Mitchell, S.C. Phenylalanine 4-monooxygenase and the role of endobiotic metabolism enzymes in xenobiotic biotransformation (2009), Expert. Opin. Drug Metab. Toxicol., 5, 1213-1221.
[Kino 2009] Kino, K.; Hara, R.; Nozawa, A. Enhancement of L-tryptophan 5-hydroxylation activity by structure-based modification of L-phenylalanine 4-hydroxylase from Chromobacterium violaceum (2009), J. Biosci. Bioeng., 108, 184-189.
[Patel 2008] Patel, N.; Iliadou, C.; Boonyapiwat, B.; Barlow, D.; Forbes, B.; Mitchell, S.; Steventon, G. Enzyme kinetic and molecular modelling studies of sulphur-containing substrates of phenylalanine 4-monooxygenase (2008), J. Enzyme Inhib. Med. Chem., 23, 958-963.
[Dobrowolski 2009b] Dobrowolski, S.F.; Pey, A.L.; Koch, R.; Levy, H.; Ellingson, C.C.; Naylor, E.W.; Martinez, A. Biochemical characterization of mutant phenylalanine hydroxylase enzymes and correlation with clinical presentation in hyperphenylalaninaemic patients (2009), J. Inherit. Metab. Dis., 32, 10-21.
[Gunasekera 2009] Gunasekera, R.S.; Hyland, K. In vivo regulation of phenylalanine hydroxylase in the genetic mutant hph-1 mouse model (2009), Mol. Genet. Metab., 98, 264-272.
[Lartey 2009] Lartey, F.M.; Austic, R.E. Phenylalanine hydroxylase activity and expression in chicks subjected to phenylalanine imbalance or phenylalanine toxicity (2009), Poult. Sci., 88, 774-783.
[Flydal 2010] Flydal, M.I.; Mohn, T.C.; Pey, A.L.; Siltberg-Liberles, J.; Teigen, K.; Martinez, A. Superstoichiometric binding of L-Phe to phenylalanine hydroxylase from Caenorhabditis elegans: evolutionary implications (2010), Amino Acids, 39, 1463-1475.
[Lye 2011] Lye, L.F.; Kang, S.O.; Nosanchuk, J.D.; Casadevall, A.; Beverley, S.M. Phenylalanine hydroxylase (PAH) from the lower eukaryote Leishmania major (2011), Mol. Biochem. Parasitol., 175, 58-67.
[Antypa 2010] Antypa, A.; Rebello, C.; Biernacka, A.; Krajewski, K.; Cassam, J.; Mitchell, S.C.; Steventon, G.B. Post-translational activation of human phenylalanine 4-monooxygenase from an endobiotic to a xenobiotic enzyme by reactive oxygen and reactive nitrogen species (2010), Xenobiotica, 40, 319-330.
[Jaffe 2013] Jaffe, E.K.; Stith, L.; Lawrence, S.H.; Andrake, M.; Dunbrack, R.L. A new model for allosteric regulation of phenylalanine hydroxylase: implications for disease and therapeutics (2013), Arch. Biochem. Biophys., 530, 73-82.
[Flydal 2013] Flydal, M.I.; Martinez, A. Phenylalanine hydroxylase: function, structure, and regulation (2013), IUBMB Life, 65, 341-349.
[Flydal 2012] Flydal, M.I.; Chatfield, C.H.; Zheng, H.; Gunderson, F.F.; Aubi, O.; Cianciotto, N.P.; Martinez, A. Phenylalanine hydroxylase from Legionella pneumophila is a thermostable enzyme with a major functional role in pyomelanin synthesis (2012), PLoS ONE, 7, e46209.
[Carluccio 2013] Carluccio, C.; Fraternali, F.; Salvatore, F.; Fornili, A.; Zagari, A. Structural features of the regulatory ACT domain of phenylalanine hydroxylase (2013), PLoS ONE, 8, e79482.
[Shi 2012] Shi, Z.; Sellers, J.; Moult, J. Protein stability and in vivo concentration of missense mutations in phenylalanine hydroxylase (2012), Proteins, 80, 61-70.
[Roberts 2014] Roberts, K.M.; Khan, C.A.; Hinck, C.S.; Fitzpatrick, P.F. Activation of phenylalanine hydroxylase by phenylalanine does not require binding in the active site (2014), Biochemistry, 53, 7846-7853 .
[Zhang 2015] Zhang, S.; Hinck, A.P.; Fitzpatrick, P.F. The amino acid specificity for activation of phenylalanine hydroxylase matches the specificity for stabilization of regulatory domain dimers (2015), Biochemistry, 54, 5167-5174 .
[Yu 2014] Yu, W.; He, J.; Yang, X.; Zou, H.; Gui, J.; Wang, R.; Yang, L.; Wang, Z.; Lei, Q. Characterization of phenylalanine hydroxylase gene mutations in phenylketonuria in Xinjiang of China (2014), Int. J. Clin. Exp. Med., 7, 4406-4412 .
[Zhang 2016] Zhang, S.; Fitzpatrick, P.F. Identification of the allosteric site for phenylalanine in rat phenylalanine hydroxylase (2016), J. Biol. Chem., 291, 7418-7425 .
[Reblova 2015] Reblova, K.; Kulhanek, P.; Fajkusova, L. Computational study of missense mutations in phenylalanine hydroxylase (2015), J. Mol. Model., 21, 70 .
[Baruteau 2014] Baruteau, J.; Nyabi, O.; Najimi, M.; Fauvart, M.; Sokal, E. Adult human liver mesenchymal progenitor cells express phenylalanine hydroxylase (2014), J. Pediatr. Endocrinol. Metab., 27, 863-868 .
[Shen 2016] Shen, N.; Heintz, C.; Thiel, C.; Okun, J.G.; Hoffmann, G.F.; Blau, N. Co-expression of phenylalanine hydroxylase variants and effects of interallelic complementation on in vitro enzyme activity and genotype-phenotype correlation (2016), Mol. Genet. Metab., 117, 328-335 .